Curated chemical-gene interactions, Comparative Toxicogenomics Database
Organism: Trematomus bernacchii

The compound results in decreased activity of protein:
- CAT, GSR (PMID 16117125)

The compound results in increased expression of protein:
- CYP1A1 (PMID 16117125)

Effects on cell and tissue processes:
- the compound affects glutathione transferase activity, in Liver (PMID 16117125)

Compound: Benzo(a)pyrene (MeSH D001564)
